MNXR179832: R_R05976_c

Reaction: (Glc)3(GlcNAc)2(Man)9(PP-Dol)1 + Protein asparagine = N-{alpha-Glc-(1->2)-alpha-Glc-(1->3)-alpha-Glc-(1->3)-alpha-Man-(1->2)-alpha-Man-(1->2)-alpha-Man-(1->3)-[alpha-Man-(1->2)-alpha-Man-(1->3)-[alpha-Man-(1->2)-alpha-Man-(1->6)]-alpha-Man-(1->6)]-beta-Man-(1->4)-beta-GlcNAc-(1->4)-beta-GlcNAc} group + C80 dolichol diphosphate
Not balanced or not checked.
Compounds:
- (Glc)3(GlcNAc)2(Man)9(PP-Dol)1 (MNXM1137690; seedM:cpd21505)
- Protein asparagine (MNXM145923; keggC:C03021), C5H7N3O3*2, charge 0, SMILES [*]NC(=O)[C@H](CC(N)=O)NC([*])=O
- N-{alpha-Glc-(1->2)-alpha-Glc-(1->3)-alpha-Glc-(1->3)-alpha-Man-(1->2)-alpha-Man-(1->2)-alpha-Man-(1->3)-[alpha-Man-(1->2)-alpha-Man-(1->3)-[alpha-Man-(1->2)-alpha-Man-(1->6)]-alpha-Man-(1->6)]-beta-Man-(1->4)-beta-GlcNAc-(1->4)-beta-GlcNAc} group (MNXM3310; chebi:59084), C88H147N2O70*, charge 0, SMILES [*][C@@H]1O[C@H](CO)[C@@H](O[C@@H]2O[C@H](CO)[C@@H](O[C@@H]3O[C@H](CO[C@H]4O[C@H](CO[C@H]5O[C@H](CO)[C@@H](O)[C@H](O)[C@@H]5O[C@H]5O[C@H](CO)[C@@H](O)[C@H](O)[C@@H]5O)[C@@H](O)[C@H](O[C@H]5O[C@H](CO)[C@@H](O)[C@H](O)[C@@H]5O[C@H]5O[C@H](CO)[C@@H](O)[C@H](O)[C@@H]5O)[C@@H]4O)[C@@H](O)[C@H](O[C@H]4O[C@H](CO)[C@@H](O)[C@H](O)[C@@H]4O[C@H]4O[C@H](CO)[C@@H](O)[C@H](O)[C@@H]4O[C@H]4O[C@H](CO)[C@@H](O)[C@H](O[C@H]5O[C@H](CO)[C@@H](O)[C@H](O[C@H]6O[C@H](CO)[C@@H](O)[C@H](O)[C@H]6O[C@H]6O[C@H](CO)[C@@H](O)[C@H](O)[C@H]6O)[C@H]5O)[C@@H]4O)[C@@H]3O)[C@H](O)[C@H]2NC(C)=O)[C@H](O)[C@H]1NC(C)=O
- C80 dolichol diphosphate (MNXM726933; metacycM:CPD-17851), C80H131O7P2, charge -3, SMILES CC(C)=CCC/C(C)=C/CC/C(C)=C/CC/C(C)=C\CC/C(C)=C\CC/C(C)=C\CC/C(C)=C\CC/C(C)=C\CC/C(C)=C\CC/C(C)=C\CC/C(C)=C\CC/C(C)=C\CC/C(C)=C\CC/C(C)=C\CC/C(C)=C\CCC(C)CCOP(=O)([O-])OP(=O)([O-])[O-]

The same reaction in each source database:
- ModelSEED rxn31489 (R_R05976_c): Protein asparagine + (Glc)3(GlcNAc)2(Man)9(PP-Dol)1 = Dolichyl diphosphate + (Glc)3(GlcNAc)2(Man)9(Asn)1
